Compound: 5-Acetylamino-6-amino-3-methyluracil
KEGG compound C16366
Also called: AAMU

[Properties]
- Formula: C7H10N4O3
- Exact mass: 198.0753
- Mol weight: 198.18

[Reactions]
- 5-Acetylamino-6-formylamino-3-methyluracil <=> 5-Acetylamino-6-amino-3-methyluracil (R07941)

[Pathways]
- Caffeine metabolism (map00232)

[Cross-references]
- CAS: 19893-78-8
- PubChem: 47205674
- ChEBI: 80473
- J-GLOBAL: J128.135F
